Curated chemical-gene interactions, Comparative Toxicogenomics Database
Organism: Bos taurus

The compound results in increased expression of mRNA:
- CXCR4 (PMID 24784705)
- GAPDH (PMID 9486123)
- HIF1A (PMID 28964603)
- VEGFA (PMID 21729202)

The compound results in increased expression of protein:
- GAPDH (PMID 9486123)
- HIF1A (PMID 28964603)

Interactions in context:
- Nitroprusside inhibits the reaction [the compound results in increased expression of GAPDH mRNA] (PMID 9486123)
- Nitroprusside inhibits the reaction [the compound results in increased expression of GAPDH protein] (PMID 9486123)
- chromium mesoporphyrin inhibits the reaction [[the compound results in increased expression of and results in increased activity of HMOX1 protein] which results in increased abundance of Peroxides] (PMID 19666846)
- the compound results in increased expression of and results in increased activity of HMOX1 protein (PMID 19666846)
- [the compound results in increased expression of and results in increased activity of HMOX1 protein] which results in increased abundance of Peroxides (PMID 19666846)
- [the compound results in increased expression of and results in increased activity of HMOX1 protein] which results in increased expression of SOD3 protein (PMID 19666846)
- Ditiocarb inhibits the reaction [[the compound results in increased expression of and results in increased activity of HMOX1 protein] which results in increased abundance of Peroxides] (PMID 19666846)

Effects on cell and tissue processes:
- the compound results in increased positive regulation of cellular response to hypoxia, in Arteries, Endothelial Cells, Cells, Cultured (PMID 9486123)
- Nitroprusside inhibits the reaction [the compound results in increased positive regulation of cellular response to hypoxia], in Arteries, Endothelial Cells, Cells, Cultured (PMID 9486123)

Compound: cobaltous chloride (MeSH C018021)
